# semaphorin 3
KEGG ortholog K06840
Symbol: SEMA3

Pathways
* Axon guidance (map04360)

Diseases
* Hypogonadotropic hypogonadism (H00255)
* CHARGE syndrome (H00556)

Genes in model organisms
* Homo sapiens (human): SEMA3A, SEMA3C, SEMA3D, SEMA3G, SEMA3F, SEMA3B, SEMA3E
* Mus musculus (house mouse): Sema3d, Sema3a, Sema3b, Sema3c, Sema3e, Sema3f, Sema3g
* Rattus norvegicus (rat): Sema3d, Sema3g, Sema3c, Sema3e, Sema3a, Sema3f, Sema3b
* Danio rerio (zebrafish): sema3g, sema3d, sema3h, sema3aa, sema3ab, sema3fa, sema3ga, sema3gb, sema3c, si:dkey-49n23.1, sema3e, sema3b, sema3fb

References
* Kolodkin AL et al. The semaphorin genes encode a family of transmembrane and secreted growth cone guidance molecules. Cell 75:1389-99 (1993) PMID:8269517
* Roth L et al. The many faces of semaphorins: from development to pathology. Cell Mol Life Sci 66:649-66 (2009) doi:10.1007/s00018-008-8518-z
